Disulfiram
Rattus norvegicus, Comparative Toxicogenomics Database, MeSH D004221

Disulfiram results in decreased activity of protein:
- Cyp2c11, Cyp2e1, Cyp3a2 (PMID 9393675)
- Aldh1a1, Aldh1a7 (PMID 10998257)
- Adh1c (PMID 15551062)
- Aldh2 (PMID 11142365)
- Mgmt (PMID 24193513)

Disulfiram results in decreased expression of mRNA:
- Cyp2e1, Cyp3a2 (PMID 9393675)
- Ptgs2, Tnf (PMID 10418820)
- Aldh2 (PMID 24496638)
- Atp2b1 (PMID 15003327)

Disulfiram results in decreased expression of protein:
- Cyp2c11, Cyp2e1 (PMID 9393675)
- Ache (PMID 3868355)
- Trh (PMID 9681491)

Disulfiram results in increased expression of mRNA:
- Bglap, Runx2 (PMID 24496638)
- Cyp2b1, Cyp2b2 (PMID 8390837)

Disulfiram results in decreased expression of protein alternative form:
- Cck, Pomc (PMID 8246921)

Disulfiram affects the expression of mRNA:
- mt-Co1, Nos2 (PMID 17936468)

Disulfiram results in increased activity of protein:
- Nqo1 (PMID 16045903)
- Pam (PMID 10347250)

Disulfiram affects the activity of protein:
- mt-Co1 (PMID 17936468)

Disulfiram results in decreased degradation of protein:
- Nfkbia (PMID 10418820)

Disulfiram results in increased expression of mRNA alternative form:
- Trh (PMID 9681491)

Disulfiram results in decreased secretion of protein:
- Tshb (PMID 9681491)

Interactions in context:
- [Ethanol co-treated with Disulfiram] results in decreased activity of ABAT protein (PMID 9591243)
- [Ethanol co-treated with Disulfiram] results in decreased expression of ABAT mRNA (PMID 9591243)
- [Ethanol co-treated with Disulfiram] results in decreased activity of AGXT2 protein (PMID 9591243)
- [Disulfiram co-treated with Lead] results in decreased activity of ALAD protein (PMID 2748540)
- [Disulfiram results in decreased activity of ALDH2 protein] which results in increased susceptibility to Glyceraldehyde (PMID 21376711)
- [Disulfiram results in decreased activity of ALDH2 protein] which results in increased susceptibility to glycolaldehyde (PMID 21376711)
- [Disulfiram results in decreased activity of ALDH2 protein] which results in increased susceptibility to Glyoxal (PMID 21334317)
- [Disulfiram results in decreased activity of ALDH2 protein] which results in increased susceptibility to hydroxypyruvic acid (PMID 21376711)
- [Disulfiram results in decreased activity of ALDH2 protein] which results in increased susceptibility to Pyruvaldehyde (PMID 21334317)
- bathocuproine sulfonate inhibits the reaction [[Disulfiram binds to cupric chloride] which results in increased activity of CASP3 protein] (PMID 11239917)
- [Disulfiram binds to cupric chloride] which results in increased activity of CASP3 protein (PMID 11239917)
- GH1 protein inhibits the reaction [Disulfiram results in increased expression of CYP2B1 mRNA] (PMID 8390837)
- GH1 protein inhibits the reaction [Disulfiram results in increased expression of CYP2B2 mRNA] (PMID 8390837)
- Disulfiram binds to and results in decreased activity of CYP2E1 protein (PMID 18754103)
- bathocuproine sulfonate inhibits the reaction [[Disulfiram binds to cupric chloride] which results in increased activity of MAPK8 protein] (PMID 11239917)
- [Disulfiram binds to cupric chloride] which results in increased activity of MAPK8 protein (PMID 11239917)
- Disulfiram inhibits the reaction [O(6)-benzylguanine binds to MGMT protein] (PMID 24193513)
- [Ethanol co-treated with Disulfiram] results in increased activity of TAT protein (PMID 9591243)
- Dexamethasone promotes the reaction [Disulfiram results in decreased expression of TRH protein] (PMID 9681491)
- Dexamethasone promotes the reaction [Disulfiram results in decreased secretion of TSHB protein] (PMID 9681491)

Effects on cell and tissue processes:
- bathocuproine sulfonate inhibits the reaction [[Disulfiram binds to cupric chloride] which results in increased apoptotic process], in Brain, Cerebral Cortex, Astrocytes, Cells, Cultured (PMID 11239917)
- [Disulfiram binds to cupric chloride] which results in increased apoptotic process, in Brain, Cerebral Cortex, Astrocytes, Cells, Cultured (PMID 11239917)
- Disulfiram promotes the reaction [allyl alcohol results in increased cell death], in Hepatocytes (PMID 2598304)
- Disulfiram promotes the reaction [allyl alcohol results in increased cell death], in Hepatocytes, Cells, Cultured (PMID 2840217)
- Disulfiram promotes the reaction [Bromisovalum results in increased cell death], in Hepatocytes (PMID 2598304)
- Disulfiram promotes the reaction [Bromisovalum results in increased cell death], in Hepatocytes, Cells, Cultured (PMID 2840217)
- Disulfiram promotes the reaction [Carbon Tetrachloride results in increased cell death], in Hepatocytes, Cells, Cultured (PMID 2840217)
- Disulfiram promotes the reaction [diethyl maleate results in increased cell death], in Hepatocytes (PMID 2598304)
- Disulfiram promotes the reaction [diethyl maleate results in increased cell death], in Hepatocytes, Cells, Cultured (PMID 2840217)
- Disulfiram promotes the reaction [tert-Butylhydroperoxide results in increased cell death], in Hepatocytes, Cells, Cultured (PMID 2840217)
- Disulfiram results in increased cell death, in Hepatocytes (PMID 2598304)
- Disulfiram results in increased cell death, in Hepatocytes, Cells, Cultured (PMID 8448811)
- Disulfiram results in increased cell death, in Brain, Cerebral Cortex, Astrocytes, Cells, Cultured (PMID 11239917)
- Disulfiram results in increased detection of oxidative stress, in Liver (PMID 24486436)
- Disulfiram results in decreased growth plate cartilage development, in Bone and Bones (PMID 24496638)
- Disulfiram inhibits the reaction [allyl alcohol results in increased membrane lipid catabolic process], in Hepatocytes (PMID 2598304)
- Disulfiram inhibits the reaction [allyl alcohol results in increased membrane lipid catabolic process], in Hepatocytes, Cells, Cultured (PMID 2840217)
- Disulfiram inhibits the reaction [Bromisovalum results in increased membrane lipid catabolic process], in Hepatocytes (PMID 2598304)
- Disulfiram inhibits the reaction [Bromisovalum results in increased membrane lipid catabolic process], in Hepatocytes, Cells, Cultured (PMID 2840217)
- Disulfiram inhibits the reaction [Carbon Tetrachloride results in increased membrane lipid catabolic process], in Hepatocytes, Cells, Cultured (PMID 2840217)
- Disulfiram inhibits the reaction [diethyl maleate results in increased membrane lipid catabolic process], in Hepatocytes (PMID 2598304)
- Disulfiram inhibits the reaction [diethyl maleate results in increased membrane lipid catabolic process], in Hepatocytes, Cells, Cultured (PMID 2840217)
- Disulfiram inhibits the reaction [tert-Butylhydroperoxide results in increased membrane lipid catabolic process], in Hepatocytes, Cells, Cultured (PMID 2840217)
- Disulfiram results in increased negative regulation of mitotic cell cycle, in Osteoblasts (PMID 24496638)
- Disulfiram results in decreased osteoblast differentiation, in Skull, Osteoblasts (PMID 24496638)
- Disulfiram results in decreased osteoblast differentiation, in Osteoblasts (PMID 24496638)
- Disulfiram results in decreased pore complex assembly, in Kidney (PMID 33851234)
- Disulfiram results in increased positive regulation of apoptotic process, in Osteoblasts (PMID 24496638)
- Glutathione inhibits the reaction [Disulfiram results in increased positive regulation of apoptotic process], in Osteoblasts (PMID 24496638)
- caffeic acid inhibits the reaction [Disulfiram promotes the reaction [Glyoxal results in increased positive regulation of cell death]], in Hepatocytes, Cells, Cultured (PMID 25446858)
- Disulfiram promotes the reaction [Glyoxal results in increased positive regulation of cell death], in Hepatocytes, Cells, Cultured (PMID 25446858)
- ethyl ferulate inhibits the reaction [Disulfiram promotes the reaction [Glyoxal results in increased positive regulation of cell death]], in Hepatocytes, Cells, Cultured (PMID 25446858)
- ferulaldehyde inhibits the reaction [Disulfiram promotes the reaction [Glyoxal results in increased positive regulation of cell death]], in Hepatocytes, Cells, Cultured (PMID 25446858)
- ferulic acid inhibits the reaction [Disulfiram promotes the reaction [Glyoxal results in increased positive regulation of cell death]], in Hepatocytes, Cells, Cultured (PMID 25446858)
- methyl ferulate inhibits the reaction [Disulfiram promotes the reaction [Glyoxal results in increased positive regulation of cell death]], in Hepatocytes, Cells, Cultured (PMID 25446858)
- p-coumaric acid inhibits the reaction [Disulfiram promotes the reaction [Glyoxal results in increased positive regulation of cell death]], in Hepatocytes, Cells, Cultured (PMID 25446858)
- caffeic acid inhibits the reaction [Disulfiram promotes the reaction [Glyoxal results in decreased positive regulation of mitochondrial membrane potential]], in Hepatocytes, Cells, Cultured (PMID 25446858)
- Disulfiram promotes the reaction [Glyoxal results in decreased positive regulation of mitochondrial membrane potential], in Hepatocytes, Cells, Cultured (PMID 25446858)
- ethyl ferulate inhibits the reaction [Disulfiram promotes the reaction [Glyoxal results in decreased positive regulation of mitochondrial membrane potential]], in Hepatocytes, Cells, Cultured (PMID 25446858)
- ferulaldehyde inhibits the reaction [Disulfiram promotes the reaction [Glyoxal results in decreased positive regulation of mitochondrial membrane potential]], in Hepatocytes, Cells, Cultured (PMID 25446858)
- ferulic acid inhibits the reaction [Disulfiram promotes the reaction [Glyoxal results in decreased positive regulation of mitochondrial membrane potential]], in Hepatocytes, Cells, Cultured (PMID 25446858)
- methyl ferulate inhibits the reaction [Disulfiram promotes the reaction [Glyoxal results in decreased positive regulation of mitochondrial membrane potential]], in Hepatocytes, Cells, Cultured (PMID 25446858)
- p-coumaric acid inhibits the reaction [Disulfiram promotes the reaction [Glyoxal results in decreased positive regulation of mitochondrial membrane potential]], in Hepatocytes, Cells, Cultured (PMID 25446858)
- caffeic acid inhibits the reaction [Disulfiram promotes the reaction [Glyoxal results in increased positive regulation of reactive oxygen species biosynthetic process]], in Hepatocytes, Cells, Cultured (PMID 25446858)
- Disulfiram promotes the reaction [Glyoxal results in increased positive regulation of reactive oxygen species biosynthetic process], in Hepatocytes, Cells, Cultured (PMID 25446858)
- ethyl ferulate inhibits the reaction [Disulfiram promotes the reaction [Glyoxal results in increased positive regulation of reactive oxygen species biosynthetic process]], in Hepatocytes, Cells, Cultured (PMID 25446858)
- ferulaldehyde inhibits the reaction [Disulfiram promotes the reaction [Glyoxal results in increased positive regulation of reactive oxygen species biosynthetic process]], in Hepatocytes, Cells, Cultured (PMID 25446858)
- ferulic acid inhibits the reaction [Disulfiram promotes the reaction [Glyoxal results in increased positive regulation of reactive oxygen species biosynthetic process]], in Hepatocytes, Cells, Cultured (PMID 25446858)
- methyl ferulate inhibits the reaction [Disulfiram promotes the reaction [Glyoxal results in increased positive regulation of reactive oxygen species biosynthetic process]], in Hepatocytes, Cells, Cultured (PMID 25446858)
- p-coumaric acid inhibits the reaction [Disulfiram promotes the reaction [Glyoxal results in increased positive regulation of reactive oxygen species biosynthetic process]], in Hepatocytes, Cells, Cultured (PMID 25446858)
- bathocuproine sulfonate inhibits the reaction [[Disulfiram binds to cupric chloride] which affects regulation of mitochondrial membrane potential], in Brain, Cerebral Cortex, Astrocytes, Cells, Cultured (PMID 11239917)
- [Disulfiram binds to cupric chloride] which affects regulation of mitochondrial membrane potential, in Brain, Cerebral Cortex, Astrocytes, Cells, Cultured (PMID 11239917)
- Disulfiram results in increased response to oxidative stress, in Brain (PMID 9678494)
